# hsa-miR-3591-3p

Organism: Mus musculus
Source: miRTarBase
Content: experimentally tested microRNA to target interactions; genes are those of the organism named

Weak evidence from HITS-CLIP聽, PMID 24038734 (2):
Clasp1 Map1b
